factor 420 polyglutamylation (MetaCyc pathway; reactions matched in BKMS-react)

- coenzyme F420-0:L-glutamate ligase (EC 6.3.2.31): oxidized factor 420-0 + L-glutamate + GTP = H+ + oxidized factor 420-1 + GDP + phosphate
   note: natural substrates, generic, protein
   ids: MetaCyc RXN-8080
- coenzyme F420-1:gamma-L-glutamate ligase (EC 6.3.2.34): oxidized factor 420-1 + L-glutamate + GTP = oxidized factor 420-2 + GDP + phosphate + H+
   note: natural substrates, generic, protein
   ids: MetaCyc RXN-8081
Gene names in square brackets are Swiss-Prot proteins with that EC number.